Hippo Signaling in the Endometrium
Hippo Signaling in the Endometrium. Sohyeon Moon, et al. Int J Mol Sci. 2022 Apr;23(7):3852. PMC8998929, F1

Hippo signaling pathway. YAP, a downstream target of the Hippo signaling pathway, activates the mammalian target of rapamycin (mTOR), a major regulator of cell growth. This suggests that the Hippo pathway, PTEN, and AKT are related. The stimulation of AKT and inhibition of the Hippo signaling pathway affect ovarian follicle growth. AKT activates dormant primordial follicles and promotes follicle growth by interfering with the Hippo signaling pathway by ovarian fragments. YAP regulates carcinogenesis in endometrial adenocarcinoma, and YAP expression correlated with the type of endometrial adenocarcinoma. In addition, the Hippo signaling pathway is a key downstream signaling branch of the G protein-coupled estrogen receptor (GPER) and plays a crucial role in breast tumorigenesis.

Text mining of the figure suggests these Homo sapiens genes: FRMD6, STK4, MTOR, PTEN
